Organism: Neisseria meningitidis serogroup C / serotype 2a (strain ATCC 700532 / DSM 15464 / FAM18)

Sub-pathway: pyridoxine 5'-phosphate from D-erythrose 4-phosphate
Step 3 of 5: Phosphoserine aminotransferase, gene serC (NMC1554), UniProt A1KV48, EC 2.6.1.52
  O-phospho-L-serine + 2-oxoglutarate = 3-phosphooxypyruvate + L-glutamate [RHEA:14329]
  4-(phosphooxy)-L-threonine + 2-oxoglutarate = (R)-3-hydroxy-2-oxo-4-phosphooxybutanoate + L-glutamate [RHEA:16573]
  Cofactors: pyridoxal 5'-phosphate
  Location: Cytoplasm
  Evidence for the pathway: by sequence model
Step 5 of 5: Pyridoxine 5'-phosphate synthase, gene pdxJ (NMC1703), UniProt A1KVH8, EC 2.6.99.2
  3-amino-2-oxopropyl phosphate + 1-deoxy-D-xylulose 5-phosphate = pyridoxine 5'-phosphate + phosphate + 2 H2O + H(+) [RHEA:15265]
  Location: Cytoplasm
  Function: Catalyzes the complicated ring closure reaction between the two acyclic compounds 1-deoxy-D-xylulose-5-phosphate (DXP) and 3-amino-2-oxopropyl phosphate (1-amino-acetone-3-phosphate or AAP) to form pyridoxine 5'-phosphate (PNP) and inorganic phosphate.
  Evidence for the pathway: by sequence model

Pathway: pyridoxine 5'-phosphate biosynthesis (cofactor biosynthesis) in Neisseria meningitidis serogroup C / serotype 2a (strain ATCC 700532 / DSM 15464 / FAM18).
